Organism: Nicotiana tabacum (Common tobacco)

Sub-pathway: 2-dehydro-3-deoxy-D-gluconate from pectin
Step 2 of 5: Pectate lyase, UniProt P40972, EC 4.2.2.2
  Eliminative cleavage of (1->4)-alpha-D-galacturonan to give oligosaccharides with 4-deoxy-alpha-D-galact-4-enuronosyl groups at their non-reducing ends.
  Cofactors: Ca(2+)

Pathway: pectin degradation (glycan metabolism) in Nicotiana tabacum (Common tobacco).
